Organism: Influenza A virus (A/chicken/Victoria/1985(H7N7))
EC: 3.2.1.18
Specific function: Catalyzes the removal of terminal sialic acid residues from viral and cellular glycoconjugates. Cleaves off the terminal sialic acids on the glycosylated HA during virus budding to facilitate virus release. Additionally helps virus spread through the circulation by further removing sialic acids from the cell surface. These cleavages prevent self-aggregation and ensure the efficient spread of the progeny virus from cell to cell. Otherwise, infection would be limited to one round of replication. Described as a receptor-destroying enzyme because it cleaves a terminal sialic acid from the cellular receptors. May facilitate viral invasion of the upper airways by cleaving the sialic acid moieties on the mucin of the airway epithelial cells. Likely to plays a role in the budding process through its association with lipid rafts during intracellular transport. May additionally display a raft-association independent effect on budding. Plays a role in the determination of host range restriction on replication and virulence. Sialidase activity in late endosome/lysosome traffic seems to enhance virus replication.
Domains: Neur (PF00064)

Gene Ontology
Biological process: carbohydrate metabolic process; viral budding from plasma membrane
Cellular component: integral to membrane; host cell plasma membrane; virion membrane
Molecular function: metal ion binding; exo-alpha-(2->3)-sialidase activity; exo-alpha-(2->6)-sialidase activity; exo-alpha-(2->8)-sialidase activity

References
PMID 16439620, PMID 16192481, PMID 15567494, PMID 15744059

Protein: Neuraminidase (gene NA, UniProt Q0A2R1, HMDBP14260)